Relations of Homo sapiens CYP4F3 in Recon X, through Pathway Commons
These relations were computed from reaction records, so a cited paper may support only one of the underlying steps.

CYP4F3 catalyses a step that follows the step catalysed by ACSL1 [PMID 8244977, 9784915, 9862787]; ACSL3 [PMID 8244977, 9784915, 9862787]; ACSL4 [PMID 8244977, 9784915, 9862787]; ACSL5 [PMID 8244977, 9784915, 9862787]; CYP4F2 [PMID 2549038, 2836406, 8244977, 9539102, 9799565, 9862787 and 4 more]; CYP4F22 [PMID 2549038, 2836406, 8244977, 9539102, 9799565, 9862787 and 4 more]; EPHX1 [PMID 2377602, 3942774, 9837935, 10224163]; MGST1 [PMID 2377602, 8244977, 9755286, 9799565, 9837935, 9862787 and 2 more]; MGST2 [PMID 2377602, 8244977, 9755286, 9799565, 9837935, 9862787 and 2 more]; MGST3 [PMID 2377602, 8244977, 9755286, 9799565, 9837935, 9862787 and 2 more]; PGAP1 [PMID 4703570, 9827430, 14734546, 15060085]; SGPL1 [PMID 4703570, 9827430, 11018465, 14570870, 15060085]; SLC27A2 [PMID 8244977, 9784915, 9862787].
CYP4F3 catalyses a step that precedes the step catalysed by CYP4F2 [PMID 2549038, 2836406, 8244977, 9539102, 9799565, 9862787 and 4 more]; CYP4F22 [PMID 2549038, 2836406, 8244977, 9539102, 9799565, 9862787 and 4 more].
CYP4F3 controls consumption of (5Z,9E,14Z)-(8xi,11R,12S)-11,12-epoxy-8-hydroxyicosa-5,9,14-trienoate [PMID 2377602, 9837935, 10224163]; (R,R,R)-alpha-tocopherol [PMID 11997390]; 10,11-dihydro-20,20-dihydroxyleukotriene B4 [PMID 8244977, 9862787]; 12-dehydro-leukotriene B4(1-) [PMID 9799565, 9862787, 11368003]; 12-oxo-20-dihydroxy-leukotriene B4 [PMID 9799565, 9862787, 11368003]; 13-hydroxy-alpha-tocopherol [PMID 11997390]; 20,20-dihydroxyleukotriene B4 [PMID 9799565, 9862787, 11368003]; 5(S)-HETE [PMID 1326548, 7929234]; alpha-tocotrienol [PMID 10191290, 11997390, 12368403]; behenate [PMID 15716582, 19783438]; hexadecanoic acid [PMID 4703570, 9827430, 15060085]; leukotriene B4(1-) [PMID 2377602, 8026587, 8486631, 9837935, 10224163, 15145985 and 1 more]; leukotriene B5 [PMID 8847485].
CYP4F3 controls production of 10,11-dihydro-20,20-dihydroxyleukotriene B4 [PMID 8244977, 9862787]; 12,20-DiHETE [PMID 3040745]; 12-Oxo-20-trihydroxy-leukotriene B4 [PMID 9799565, 9862787, 11368003]; 12-oxo-20-dihydroxy-leukotriene B4 [PMID 9799565, 9862787, 11368003]; 13-hydroxy-alpha-tocopherol [PMID 11997390]; 20,20-dihydroxyleukotriene B4 [PMID 9799565, 9862787, 11368003].
CYP4F3 is in a complex with CYP4F2.